Organism: Sinorhizobium medicae (strain WSM419) (Ensifer medicae)

Member: Apolipoprotein N-acyltransferase, gene lnt (Smed_0044), UniProt Q52910, EC 2.3.1.269
  N-terminal S-1,2-diacyl-sn-glyceryl-L-cysteinyl-[lipoprotein] + a glycerophospholipid = N-acyl-S-1,2-diacyl-sn-glyceryl-L-cysteinyl-[lipoprotein] + a 2-acyl-sn-glycero-3-phospholipid + H(+) [RHEA:48228]
  Location: Cell inner membrane; Multi-pass membrane protein
  Function: Catalyzes the phospholipid dependent N-acylation of the N-terminal cysteine of apolipoprotein, the last step in lipoprotein maturation.
  Evidence for the pathway: by sequence model

Pathway: lipoprotein biosynthesis (N-acyl transfer) (protein modification) in Sinorhizobium medicae (strain WSM419) (Ensifer medicae).
